Pathway: protoporphyrin-IX biosynthesis
Organism: Prochlorococcus marinus (strain MIT 9301)

Class: Porphyrin-containing compound metabolism

Sub-pathway: 5-aminolevulinate from L-glutamyl-tRNA(Glu)
Step 1 of 2: Glutamyl-tRNA reductase, gene hemA (P9301_08281), UniProt A3PCH6, EC 1.2.1.70
  (S)-4-amino-5-oxopentanoate + tRNA(Glu) + NADP(+) = L-glutamyl-tRNA(Glu) + NADPH + H(+) [RHEA:12344]
  Evidence for the pathway: by sequence model
Step 2 of 2: Glutamate-1-semialdehyde 2,1-aminomutase, gene hemL (P9301_05101), UniProt A3PBK8, EC 5.4.3.8
  (S)-4-amino-5-oxopentanoate = 5-aminolevulinate [RHEA:14265]
  Cofactors: pyridoxal 5'-phosphate
  Location: Cytoplasm
  Evidence for the pathway: by sequence model

Sub-pathway: coproporphyrinogen-III from 5-aminolevulinate
Step 2 of 4: Porphobilinogen deaminase, gene hemC (P9301_05221), UniProt A3PBM0, EC 2.5.1.61
  4 porphobilinogen + H2O = hydroxymethylbilane + 4 NH4(+) [RHEA:13185]
  Cofactors: dipyrromethane
  Function: Tetrapolymerization of the monopyrrole PBG into the hydroxymethylbilane pre-uroporphyrinogen in several discrete steps.
  Evidence for the pathway: by sequence model
Step 4 of 4: Uroporphyrinogen decarboxylase, gene hemE (P9301_06091), UniProt A3PBV7, EC 4.1.1.37
  uroporphyrinogen III + 4 H(+) = coproporphyrinogen III + 4 CO2 [RHEA:19865]
  Location: Cytoplasm
  Evidence for the pathway: by sequence model

Sub-pathway: protoporphyrinogen-IX from coproporphyrinogen-III (O2 route)
Step 1 of 1: Oxygen-dependent coproporphyrinogen-III oxidase, gene hemF (P9301_17731), UniProt A3PF71, EC 1.3.3.3
  coproporphyrinogen III + O2 + 2 H(+) = protoporphyrinogen IX + 2 CO2 + 2 H2O [RHEA:18257]
  Cofactors: a divalent metal cation
  Location: Cytoplasm
  Evidence for the pathway: by sequence model
